A KEGG ortholog group

Reactions catalysed
  CMP-N-acetylneuraminate + Paragloboside <=> CMP + Sialyl-3-paragloboside (R06026)
  CMP-N-acetylneuraminate + nLc6Cer <=> CMP + VI3NeuAc-nLc6Cer (R06037)

Pathways
  Glycosphingolipid biosynthesis - lacto and neolacto series (map00601)
  Metabolic pathways (map01100)

Functional classification
  KEGG Orthology (KO) > Brite Hierarchies > Protein families: metabolism > Glycosyltransferases
  Enzymes > 2. Transferases > 2.4  Glycosyltransferases > 2.4.3  Sialyltransferases > 2.4.3.6  N-acetyllactosaminide alpha-2,3-sialyltransferase
  Glycosyltransferases > Terminal extension > Sialyltransferase
  Glycosyltransferase reactions [br08203.html] > Sialyltransferase reactions

The ortholog described above: N-acetyllactosaminide alpha-2,3-sialyltransferase (sialyltransferase 10)
KEGG ortholog K03792
Symbol: ST3GAL6
EC: 2.4.3.6

Genes in model organisms
  Homo sapiens (human): ST3GAL6
  Mus musculus (house mouse): St3gal6
  Rattus norvegicus (rat): St3gal6

Cross-references
  GO: 0008118
  CAZy: GT29

References
  Okajima T et al. Molecular cloning of a novel alpha2,3-sialyltransferase (ST3Gal VI) that sialylates type II lactosamine structures on glycoproteins and glycolipids. J Biol Chem 274:11479-86 (1999) doi:10.1074/jbc.274.17.11479
